2-phenyl-4,4,5,5-tetramethylimidazoline-1-oxyl-3-oxide
Homo sapiens, Comparative Toxicogenomics Database, MeSH C079391

Interactions in context:
- 2-phenyl-4,4,5,5-tetramethylimidazoline-1-oxyl-3-oxide inhibits the reaction [2-butylamino-2-demethoxy-hypocrellin B results in increased expression of CDKN1A mRNA] (PMID 17045927)
- 2-phenyl-4,4,5,5-tetramethylimidazoline-1-oxyl-3-oxide inhibits the reaction [O(2)-(2,4-dinitrophenyl) 1-((4-ethoxycarbonyl)piperazin-1-yl)diazen-1-ium-1,2-diolate results in increased phosphorylation of MAPK1 protein] (PMID 14566972)
- 2-phenyl-4,4,5,5-tetramethylimidazoline-1-oxyl-3-oxide inhibits the reaction [2-butylamino-2-demethoxy-hypocrellin B results in increased expression of NOS3 mRNA] (PMID 17045927)
- 2-phenyl-4,4,5,5-tetramethylimidazoline-1-oxyl-3-oxide inhibits the reaction [2-butylamino-2-demethoxy-hypocrellin B results in increased expression of NOS3 protein] (PMID 17045927)
- 2-phenyl-4,4,5,5-tetramethylimidazoline-1-oxyl-3-oxide inhibits the reaction [2-butylamino-2-demethoxy-hypocrellin B results in increased expression of TP53 mRNA] (PMID 17045927)

Effects on cell and tissue processes:
- 2-phenyl-4,4,5,5-tetramethylimidazoline-1-oxyl-3-oxide inhibits the reaction [O(2)-(2,4-dinitrophenyl) 1-((4-ethoxycarbonyl)piperazin-1-yl)diazen-1-ium-1,2-diolate results in decreased cell population proliferation], in Liver, Cell Line, Tumor (PMID 14566972)
- 2-phenyl-4,4,5,5-tetramethylimidazoline-1-oxyl-3-oxide inhibits the reaction [[O(2)-(2,4-dinitrophenyl) 1-((4-ethoxycarbonyl)piperazin-1-yl)diazen-1-ium-1,2-diolate affects nitric oxide metabolic process] which results in increased abundance of Nitric Oxide], in Liver, Cell Line, Tumor (PMID 14566972)
